glycogen phosphorylase
Rhea reaction RHEA:41732

Enzyme classification: EC 2.4.1.1, glycogen phosphorylase
Equation: [(1->4)-alpha-D-glucosyl](n) + phosphate = [(1->4)-alpha-D-glucosyl](n-1) + alpha-D-glucose 1-phosphate
Participants:
- [(1->4)-alpha-D-glucosyl](n): POLYMER:9584; formula H2O(C6H10O5)n, charge (0)(0)n; polymer of CHEBI:15444
- phosphate [hydrogenphosphate]: CHEBI:43474; formula HO4P, charge -2; SMILES O=P([O-])([O-])O
- [(1->4)-alpha-D-glucosyl](n-1): POLYMER:9586; formula H2O(C6H10O5)n-1, charge (0)(0)n-1; polymer of CHEBI:15444
- alpha-D-glucose 1-phosphate [α-D-glucose 1-phosphate(2−)]: CHEBI:58601; formula C6H11O9P, charge -2; SMILES O=P([O-])([O-])O[C@H]1O[C@H](CO)[C@@H](O)[C@H](O)[C@H]1O
Status: approved, chemically balanced.
Gene Ontology function: GO:0004645 1,4-alpha-oligoglucan phosphorylase activity
Cross-references: KEGG R01821; KEGG R06050; EcoCyc RXN0-5184; MetaCyc RXN0-5184

Enzymes curated in Swiss-Prot (48 proteins, 32 organisms):
- Homo sapiens (Human): PYGL, Glycogen phosphorylase, liver form (P06737; physiological direction left-to-right; experimental; PMID:22225877); PYGB, Glycogen phosphorylase, brain form (P11216; experimental; PMID:27402852); PYGM, Glycogen phosphorylase, muscle form (P11217; physiological direction left-to-right; experimental; PMID:1150650, PMID:8316268)
- Thermococcus litoralis (strain ATCC 51850 / DSM 5473 / JCM 8560 / NS-C): malP, Maltodextrin phosphorylase (Q9YGA7; experimental; PMID:10348846)
- Aquifex aeolicus (strain VF5): glgP, Glycogen phosphorylase (O66932)
- Arabidopsis thaliana (Mouse-ear cress): PHS1, Alpha-glucan phosphorylase 1 (Q9LIB2); PHS2, Alpha-glucan phosphorylase 2, cytosolic (Q9SD76)
- Bacillus subtilis (strain 168): glgP, Glycogen phosphorylase (P39123)
- Bos taurus (Bovine): PYGM, Glycogen phosphorylase, muscle form (P79334; physiological direction left-to-right; curator inference; PMID:8845714); PYGL, Glycogen phosphorylase, liver form (Q0VCM4; physiological direction left-to-right; by similarity); PYGB, Glycogen phosphorylase, brain form (Q3B7M9)
- Chlamydia muridarum (strain MoPn / Nigg): glgP, Glycogen phosphorylase (Q9PKE6)
- Chlamydia pneumoniae (Chlamydophila pneumoniae): glgP, Glycogen phosphorylase (Q9Z8N1)
- Chlamydia trachomatis serovar D (strain ATCC VR-885 / DSM 19411 / UW-3/Cx): glgP, Glycogen phosphorylase (O84250)
- Dictyostelium discoideum (Social amoeba): glpD, Glycogen phosphorylase 2 (P34114); glpV, Glycogen phosphorylase 1 (Q00766)
- Drosophila melanogaster (Fruit fly): Glyp, Glycogen phosphorylase (Q9XTL9)
- Escherichia coli (strain K12): malP, Maltodextrin phosphorylase (P00490); glgP, Glycogen phosphorylase (P0AC86)
- Haemophilus influenzae (strain ATCC 51907 / DSM 11121 / KW20 / Rd): glgP, Glycogen phosphorylase (P45180)
- Ipomoea batatas (Sweet potato) (Convolvulus batatas): Alpha-1,4 glucan phosphorylase L isozyme, chloroplastic/amyloplastic (P27598)
- Klebsiella pneumoniae: malP, Maltodextrin phosphorylase (P07094)
- Macaca fascicularis (Crab-eating macaque) (Cynomolgus monkey): PYGM, Glycogen phosphorylase, muscle form (Q8HXW4; physiological direction left-to-right; by similarity)
- Mus musculus (Mouse): Pygb, Glycogen phosphorylase, brain form (Q8CI94); Pygl, Glycogen phosphorylase, liver form (Q9ET01; physiological direction left-to-right; by similarity); Pygm, Glycogen phosphorylase, muscle form (Q9WUB3; physiological direction left-to-right; by similarity)
- Mycobacterium bovis (strain ATCC BAA-935 / AF2122/97): glgP, Glycogen phosphorylase (Q7U078)
- Mycobacterium tuberculosis (strain ATCC 25618 / H37Rv): glgP, Glycogen phosphorylase (P9WMW1)
- Mycobacterium tuberculosis (strain CDC 1551 / Oshkosh): glgP, Glycogen phosphorylase (P9WMW0)
- Oryctolagus cuniculus (Rabbit): PYGM, Glycogen phosphorylase, muscle form (P00489; physiological direction left-to-right; by similarity)
- Ovis aries (Sheep): PYGM, Glycogen phosphorylase, muscle form (O18751; physiological direction left-to-right; by similarity); PYGL, Glycogen phosphorylase, liver form (Q5MIB5; physiological direction left-to-right; by similarity); PYGB, Glycogen phosphorylase, brain form (Q5MIB6)
- Pasteurella multocida (strain Pm70): glgP, Glycogen phosphorylase (Q9CN90)
- Pongo abelii (Sumatran orangutan) (Pongo pygmaeus abelii): PYGB, Glycogen phosphorylase, brain form (Q5R5M6)
- Rattus norvegicus (Rat): Pygl, Glycogen phosphorylase, liver form (P09811; physiological direction left-to-right; by similarity); Pygm, Glycogen phosphorylase, muscle form (P09812; physiological direction left-to-right; by similarity); Pygb, Glycogen phosphorylase, brain form (P53534)
- Saccharomyces cerevisiae (strain ATCC 204508 / S288c) (Baker's yeast): GPH1, Glycogen phosphorylase (P06738)
- Shigella flexneri: glgP, Glycogen phosphorylase (P0AC87)
- Solanum tuberosum (Potato): Alpha-1,4 glucan phosphorylase L-1 isozyme, chloroplastic/amyloplastic (P04045); Alpha-glucan phosphorylase, H isozyme (P32811); STP-1, Alpha-1,4 glucan phosphorylase L-2 isozyme, chloroplastic/amyloplastic (P53535)
- Streptococcus pneumoniae serotype 4 (strain ATCC BAA-334 / TIGR4): malP, Maltodextrin phosphorylase (P29849)
- Synechocystis sp. (strain ATCC 27184 / PCC 6803 / Kazusa): glgP, Glycogen phosphorylase (P73511)
- Triticum aestivum (Wheat): Alpha-glucan phosphorylase, H isozyme (Q9LKJ3)
- Vicia faba (Broad bean) (Faba vulgaris): PHO1, Alpha-1,4 glucan phosphorylase L isozyme, chloroplastic/amyloplastic (P53536); Alpha-glucan phosphorylase, H isozyme (P53537)

Literature: PMID:13812491, PMID:4878695
